Regulation of the SPS sensor system
Regulation of Sensing, Transportation, and Catabolism of Nitrogen Sources in Saccharomyces cerevisiae. Weiping Zhang, et al. Microbiol Mol Biol Rev. 2018 Mar;82(1):e00040-17. PMC5813884, F1

Regulation of the SPS sensor system. The SPS sensor system is composed of three membrane proteins: Ssy1, Ptr3, and Ssy5. In the system, Ssy1 senses and is stimulated by extracellular amino acids. The signal transduces via Ptr3 and promotes the interaction between Ssy1 and Yck1/2. As a result, Ptr3 and the inhibitory prodomain of Ssy5 are hyperphosphorylated by Yck1/2. Next, the phosphorylated prodomain of Ssy5 is further ubiquitylated with the help of SCFGrr1, which, consequently, induces its degradation by the 26S proteasome. The resulting cat domain of Ssy5 activates Stp1 and Stp2 by digesting their negative regulatory domains at their N termini. Processed Stp1 and Stp2 translocate into the nucleus and activate their target genes by binding their promoters. Another group of transcriptional activators, Uga35/Dal81, which are also activated by the SPS sensor system, facilitate the binding of Stp1 and Stp2 to the promoters of related genes. However, the SPS sensor-dependent nuclear translocation of Stp1 and Stp2 is not strict. Low levels of preprocessed Stp1 and Stp2 can still “leak” into the nucleus (dashed line) and activate SPS-regulated genes with the help of Dal81. However, this pathway is blocked by the Asi protein.

Text mining of the figure suggests these Homo sapiens genes: SLC15A3, CAT, CRAT, GLYAT, SULT1A1, SULT1A2, PTCHD3
